Pathway figure: Combination of Ginsenosides Rb2 and Rg3 Promotes Angiogenic Phenotype of Human Endothelial Cells via PI3K/Akt and MAPK/ERK Pathways
Paper: Combination of Ginsenosides Rb2 and Rg3 Promotes Angiogenic Phenotype of Human Endothelial Cells via PI3K/Akt and MAPK/ERK Pathways. Ran Joo Choi, et al. Front Pharmacol. 2021;12:618773. PMC7902932, F4

Caption: Pathway level interaction network of 10 highly enriched pathways in the ginsenoside Rb2/Rg3 combination-treated cells annotated according to ConsensusPathDB compared to control, providing synergy hypotheses of the compound combination. Node size is based on number of genes represented in each pathway gene set, color is determined by statistical enrichment value (darker blue = higher p value) and edge thickness represents the total number of genes shared between each pathway. (Detailed information about each pathway and its p value can be seen in .) It can be seen that growth factor receptor-mediated pathways such as EGFR1 and PDGF are major signaling that may contribute promoting effects on endothelial cell proliferation. Also, other pathways which are AP1, autophagy differentiation pathways are also known to be involved in regulating cell growth.
